Curated chemical-gene interactions, Comparative Toxicogenomics Database
Organism: Homo sapiens

The compound results in decreased activity of protein:
- MMP2, MMP9 (PMID 24060680)

The compound results in increased expression of protein:
- TIMP2 (PMID 24060680)

The compound results in decreased expression of mRNA:
- VEGFA (PMID 24060680)

The compound results in decreased expression of protein:
- VEGFA (PMID 24060680)

Effects on cell and tissue processes:
- the compound results in decreased angiogenesis, in Human Umbilical Vein Endothelial Cells (PMID 24060680)
- the compound results in decreased cell population proliferation, in Human Umbilical Vein Endothelial Cells (PMID 24060680)
- the compound results in decreased DNA biosynthetic process, in Human Umbilical Vein Endothelial Cells (PMID 24060680)
- the compound results in decreased endothelial cell migration, in Human Umbilical Vein Endothelial Cells (PMID 24060680)

Compound: punarnavine (MeSH C526689)
